Antazoline H1-Antihistamine Action
Source: PathBank, through Pathway Commons. Organism: Homo sapiens.
The pairs below are inferred automatically from reactions and complexes. Any citations are for those, not for the pair itself.

Network:
histamine affects HRH1 [PMID 2419744, 11238657, 12147327, 16354729, 18360087, 23333628].
1-phosphatidyl-1D-myo-inositol 4,5-bisphosphate is consumed under control of PLCB1 [PMID 11672421, 11752597, 15219998, 15343367, 17376402].
1-phosphatidyl-1D-myo-inositol 4,5-bisphosphate is used to produce 1D-myo-inositol 1,4,5-trisphosphate [PMID 7486687, 10579907, 11399424, 11672421, 11752597, 13678960 and 5 more]; 1,2-diacyl-sn-glycerol.
PLCB1 controls production of 1D-myo-inositol 1,4,5-trisphosphate [PMID 1319997, 1328213, 1708307, 2558572, 3144974, 7683662 and 35 more]; 1,2-diacyl-sn-glycerol [PMID 1333955, 1374290, 1376928, 1599430, 1644792, 1705565 and 20 more].
ITPR1 controls transport of the chemical calcium(2+) [PMID 1693919, 11413485, 12471263, 15545263, 16920709, 17429043 and 5 more].
Found in complexes with one another: GNAQ, GNB1, GNG2, HRH1 [PMID 7972043, 9238069, 10518015, 15004227, 15782186, 16099817 and 3 more].
GNAQ interacts with PLCB1 [PMID 11753430, 12193606, 16754659].
NFKB1 interacts with PRKCB.

Genes (8): GNAQ, GNB1, GNG2, HRH1, ITPR1, NFKB1, PLCB1, PRKCB
Small molecules (5): 1,2-diacyl-sn-glycerol; 1-phosphatidyl-1D-myo-inositol 4,5-bisphosphate; 1D-myo-inositol 1,4,5-trisphosphate; calcium(2+); histamine